AscD, Flavin-dependent halogenase (MITE MITE0000376; uniprot A0A455R7M0, genpept BBF25316.1)

Organism: Acremonium egyptiacum
Cluster: ascochlorin (MIBiG BGC0001923)
Cofactors: FAD

Reaction 1: halogenation. Halogenation of meroterpenoid precursor in the ascochlorin/ascofuranone biosynthetic pathway.
  CC(C)=CCCC(C)=CCCC(C)=CCc1c(O)cc(C)c(C=O)c1O => CC(C)=CCCC(C)=CCCC(C)=CCc1c(O)c(Cl)c(C)c(C=O)c1O (Chlorination of ilicicolin B to give ilicicolin A.) [intermediate]
  reaction SMARTS: [#6]-[#6](=[#6]-[#6]-[#6]-[#6](=[#6]-[#6]-[#6]-[#6](=[#6]-[#6]-[#6]1:[#6](-[#8]):[#6](-[#6]=[#8]):[#6](-[#6]):[#6]:[#6]:1-[#8])-[#6])-[#6])-[#6]>>[#6]-[#6](=[#6]-[#6]-[#6]-[#6](=[#6]-[#6]-[#6]-[#6](=[#6]-[#6]-[#6]1:[#6](-[#8]):[#6](-[#6]=[#8]):[#6](-[#6]):[#6](-[Cl]):[#6]:1-[#8])-[#6])-[#6])-[#6]
  Rhea 63084, EC 1.14.99
  evidence: Heterologous expression; doi:10.1073/pnas.1819254116

References: doi:10.1073/pnas.1819254116